CellML model, repository ModelEngineering/ExplorerSB: Common Phenotype of Resting Mouse EDL and SOL Muscles: Equal ATPase and Glycolytic Flux During Transient Anoxia

Publication: PMID 20308252

This model describes the soleus muscle during resting state. It runs in PCEnv, COR and OpenCell to reproduce the original matlab, provided by the model authors. The units are consistent throughout.
ABSTRACT: Rates of ATPase and glycolysis are several times faster in actively contracting mouse extensor digitorum longus muscle (EDL) than soleus (SOL), but we find these rates are not distinguishable at rest. We use a transient anoxic perturbation of steady state energy balance to decrease PCr reversibly and to measure the rates of ATPase and of lactate production without muscle activation or contraction. The rate of glycolytic ATP synthesis is less than the ATPase rate, accounting for the continual PCr decrease during anoxia in both muscles. We fit a mathematical model validated with properties of enzymes and solutes measured in vitro and appropriate for the transient perturbation of these muscles to experimental data to test whether the model accounts for the results. Simulations showed equal rates of ATPase and lactate production in both muscles. ATPase controls glycolytic flux by feedback from its products. Adenylate kinase function is critical because rise in [AMP] is necessary to activate glycogen phosphorylase. ATPase is the primary source of H+ production. The sum of contributions of the thirteen reactions of the glycogenolytic and glycolytic network to total proton load is negligible. The stoichiometry of lactate and H+ production is near unity. These results identify a default state of energy metabolism for resting muscle in which there is no difference in the metabolic phenotype of EDL and SOL. Therefore additional control mechanisms, involving higher ATPase flux and [Ca++], must exist to explain for the well-known difference in glycolytic rates in fast-twitch and slow-twitch muscles in actively contracting muscle.
The original paper reference is cited below:
Common Phenotype of Resting Mouse EDL and SOL Muscles: Equal ATPase and Glycolytic Flux During Transient Anoxia, Kalyan Vinnakota, Joshua Rusk, Lauren Palmer, Eric Shankland and Martin J. Kushmeric, 2010, Journal of Physiology, Epub, 1-56. PubMed ID: 20308252

Component environment
  values: clamp = 1
  CO2_in = 0.05 * 0.0425 * (760 - 23.8) * 0.001
  HCO3_in = 0.03
  pH_in = 6.157 + log10(HCO3_in / CO2_in)
  MOPSt = 0
  pH_cy = pH_calc
Component parameters
  Vfgly = 0.0037
  fracA = 0.01
  KgpA_glyf = 0.0017
  KgpA_pi = 0.004
  KgpA_igly = 0.002
  KgpA_ipi = 0.0047
  KgpA_glyb = 0.00015
  KgpA_g1p = 0.0027
  KgpA_ig1p = 0.0101
  KgpB_pi = 0.0002
  KgpB_ipi = 0.0046
  KgpB_iglyf = 0.015
  KgpB_g1p = 0.0015
  KgpB_ig1p = 0.0074
  KgpB_iglyb = 0.0044
  Kgp_amp = 6.46203e-06
  nH = 1.6159
  Vffpglm = 0.0052
  Kpglm_g1p = 6.3e-05
  Kpglm_g6p = 3e-05
  Vbbpgi = 0.3833
  Kpgi_g6p = 0.00048
  Kpgi_f6p = 0.000119
  Vffpfk = 0.0037
  Kpfk_f6p = 0.00018
  Kpfk_f6pT = 0.02
  Kpfk_atp = 8e-05
  Kpfk_atpT = 0.00025
  Kpfk_fbp = 0.00402
  Kpfk_fbpT = 0.00402
  Kpfk_adp = 0.0027
  Kpfk_adpT = 0.0027
  Kpfki = 0.00087 * 10
  Kmpfk = 6e-05
  d = 0.01
  e_ = 0.01
  Lo = 13
  Vffald = 0.012
  Kald_fbp = 5e-05
  Kald_dhap = 0.002
  Kald_gap = 0.001
  Vfftpi = 0.1406
  Ktpi_gap = 0.00032
  Ktpi_dhap = 0.00061
  Vbbg3pdh = 0.0557
  Kg3pdh_g3p = 0.00018
  Kg3pdh_nad = 1.2e-05
  Kg3pdh_dhap = 0.00022
  Kg3pdh_nadh = 8e-06
  Vffgad = 0.0765
  Kgapdh_gap = 2.5e-06
  Kgapdh_nad = 9e-05
  Kgapdh_pi = 0.00029
  Kgapdh_bpg = 8e-07
  Kgapdh_nadh = 3.3e-06
  Vbbpgk = 0.0087
  Kpgk_bpg = 0.002
  Kpgk_adp = 8e-06
  Kpgk_3pg = 0.0012
  Kpgk_atp = 0.00035
  Vffpgm = 0.0839
  Kpgm_3pg = 0.0002
  Kpgm_2pg = 1.4e-05
  Vffen = 0.7966
  Ken_2pg = 0.0001
  Ken_pep = 0.00037
  Vffpk = 0.0408
  Kpk_pep = 8e-05
  Kpk_adp = 0.0003
  Kpk_pyr = 0.00705
  Kpk_atp = 0.00113
  Vffldh = 0.0956
  Kldh_pyr = 0.000335
  Kldh_nadh = 2e-06
  Kldh_lac = 0.017
  Kldh_nad = 0.000849
  VforCK = 8.8215
  Kck_pcr = 0.00111
  Kck_iatp = 0.0035
  Kck_iadp = 0.000135
  Kck_ipcr = 0.0039
  Kck_cr = 0.0038
  Kck_Iadp = 1.5e-05
  Kck_Ipcr = 0.0039
  Kck_Icr = 0.058
  Kck_Iatp = 0.004346
  Kck_Ii = 0.001
  Vfadk = 2.0299
  Kadk_amp = 0.00032
  Kadk_atp = 0.00027
  Kadk_adp = 0.00035
  kut = 0.124547
  VmaxOxPhos = 0.0037844
  Kmadp = 4.19392e-05
  nnHH = 2.21796
  Vmax_MCT = 0.000711494
  Klac1 = 0.004
  pKmct1 = 8.89
  PSVCO2 = 2.3084
  X_CA = 740
  kf_hydrCO2 = 0.0469 * 60
  Keq_CA = 10^(-6.157)
  kb_hydrCO2 = kf_hydrCO2 / Keq_CA
  Flow = 0.004
  V_cell = 0.055 * 0.67 * 0.001
  V_ec = 0.000149 - 0.055 / 1.06 * 0.001
  bufcapfixed = 0.0041388
Component equilibrium_constants
  T = 298.15
  I = 0.17
  k = 0.14
  c0 = 1
  R = 0.008314
  B = 1.6
  I1 = 0.1
  alphadebye = 1.17582
  IcorrpKa = alphadebye * (sqrt(I1) / (1 + B * sqrt(I1)) - sqrt(I) / (1 + B * sqrt(I))) / ln(10)
  RTalpha = 2.91482
  IcorrdeltaGpof = RTalpha * sqrt(I) / (1 + B * sqrt(I))
  pKa1_Pi = 6.75 + IcorrpKa * (2^2 + 1^2 - 1^2)
  pKamg_Pi = 1.65 + IcorrpKa * (2^2 + 2^2 - 0^2)
  pKak_Pi = 0.5
  P_Pi = 1 + 10^(-pH_cy + pKa1_Pi) + mg / c0 * 10^pKamg_Pi + k / c0 * 10^pKak_Pi
  HPi2 = 1 / P_Pi
  H2Pi1 = 10^(-pH_cy + pKa1_Pi) * HPi2
  kPi = k / c0 * 10^pKak_Pi * HPi2
  mgPi = mg / c0 * 10^pKamg_Pi * HPi2
  Navg_Pi = H2Pi1
  dNavgPidH = 10^pKa1_Pi * P_Pi * (1 - H2Pi1) / (c0 * P_Pi^2)
  NH_HPi2 = 1
  deltaGof_HPi2 = -1096.1
  deltaGpof_HPi2 = deltaGof_HPi2 + NH_HPi2 * ln(10) * R * T * pH_cy - IcorrdeltaGpof * (4 - NH_HPi2)
  pKa1_ATP = 6.48 + IcorrpKa * (4^2 + 1^2 - 3^2)
  pKamg_ATP = 4.19 + IcorrpKa * (4^2 + 2^2 - 2^2)
  pKak_ATP = 1.17 + IcorrpKa * (4^2 + 1^2 - 3^2)
  P_ATP = 1 + 10^(-pH_cy + pKa1_ATP) + mg / c0 * 10^pKamg_ATP + k / c0 * 10^pKak_ATP
  ATP4 = 1 / P_ATP
  HATP3 = 10^(-pH_cy + pKa1_ATP) * ATP4
  mgATP2 = mg / c0 * 10^pKamg_ATP * ATP4
  kATP = k / c0 * 10^pKak_ATP * ATP4
  Navg_ATP = HATP3
  dNavgATPdH = 10^pKa1_ATP * P_ATP * (1 - HATP3) / (c0 * P_ATP^2)
  NH_ATP4 = 12
  deltaGof_ATP4 = -2768.1
  deltaGpof_ATP4 = deltaGof_ATP4 + NH_ATP4 * R * T * ln(10) * pH_cy - IcorrdeltaGpof * (16 - NH_ATP4)
  pKak_ADP = 1
  pKa1_ADP = 6.38 + IcorrpKa * (3^2 + 1^2 - 2^2)
  pKamg_ADP = 3.25 + IcorrpKa * (3^2 + 2^2 - 1^2)
  P_ADP = 1 + 10^(-pH_cy + pKa1_ADP) + mg / c0 * 10^pKamg_ADP + k / c0 * 10^pKak_ADP
  ADP3 = 1 / P_ADP
  HADP2 = 10^(-pH_cy + pKa1_ADP) * ADP3
  mgADP = ADP3 * mg / c0 * 10^pKamg_ADP
  kADP = ADP3 * k / c0 * 10^pKak_ADP
  Navg_ADP = HADP2
  dNavgADPdH = 10^pKa1_ADP * P_ADP * (1 - HADP2) / (c0 * P_ADP^2)
  NH_ADP3 = 12
  deltaGof_ADP3 = -1906.13
  deltaGpof_ADP3 = deltaGof_ADP3 + NH_ADP3 * R * T * ln(10) * pH_cy - IcorrdeltaGpof * (9 - NH_ADP3)
  pKa1_AMP = 6.29 + IcorrpKa * (2^2 + 1^2 - 1^2)
  pKamg_AMP = 1.92 + IcorrpKa * (2^2 + 2^2 - 0^2)
  P_AMP = 1 + 10^(pKa1_AMP - pH_cy) + mg / c0 * 10^pKamg_AMP
  AMP2 = 1 / P_AMP
  HAMP1 = AMP2 * 10^(pKa1_AMP - pH_cy)
  mgAMP = mg / c0 * 10^pKamg_AMP * AMP2
  Navg_AMP = HAMP1
  dNavgAMPdH = 10^pKa1_AMP * (P_AMP - 10^(-pH_cy + pKa1_AMP)) / (c0 * P_AMP^2)
  NH_AMP2 = 12
  deltaGof_AMP2 = -1040.45
  deltaGpof_AMP2 = deltaGof_AMP2 + NH_AMP2 * ln(10) * R * T * pH_cy - IcorrdeltaGpof * (4 - NH_AMP2)
  pKak_PCR = 0.31
  pKa1_PCR = 4.5 + IcorrpKa * (2^2 + 1^2 - 1^2)
  pKamg_PCR = 1.6 + IcorrpKa * (2^2 + 2^2 - 0^2)
  P_PCR = 1 + 10^(-pH_cy + pKa1_PCR) + mg / c0 * 10^pKamg_PCR + k / c0 * 10^pKak_PCR
  HPCR = 1 / P_PCR
  H2PCR = 10^(-pH_cy + pKa1_PCR) * HPCR
  kPCR = k / c0 * 10^pKak_PCR * HPCR
  mgPCR = mg / c0 * 10^pKamg_PCR * HPCR
  Navg_PCR = H2PCR
  dNavgPCRdH = 10^pKa1_PCR * (P_PCR - 10^(-pH_cy + pKa1_PCR)) / (c0 * P_PCR^2)
  NH_HPCR = 8
  pKa1_CR = 2.3
  P_CR = 1 + 10^(-pH_cy + pKa1_CR)
  HCR = 1 / P_CR
  H2CR = HCR * 10^(-pH_cy + pKa1_CR)
  Navg_CR = 0 * HCR + 1 * H2CR
  dNavgCRdH = 10^pKa1_CR * (P_CR - 10^(-pH_cy + pKa1_CR)) / (c0 * P_CR^2)
  NH_HCR = 9
  pKa1_G1P = 6.09 + IcorrpKa * (2^2 + 1^2 - 1^2)
  pKamg_G1P = 2.48 + IcorrpKa * (2^2 + 2^2 - 0^2)
  P_G1P = 1 + 10^(-pH_cy) * 10^pKa1_G1P + mg / c0 * 10^pKamg_G1P
  UG1P = 1 / P_G1P
  HG1P = UG1P * 10^(-pH_cy + pKa1_G1P)
  mgG1P = UG1P * mg / c0 * 10^pKamg_G1P
  Navg_G1P = HG1P
  dNavgG1PdH = 10^pKa1_G1P * (P_G1P - 10^(-pH_cy + pKa1_G1P)) / (c0 * P_G1P^2)
  NH_UG1P = 11
  deltaGof_UG1P = -1756.87
  deltaGpof_UG1P = deltaGof_UG1P + NH_UG1P * ln(10) * R * T * pH_cy - IcorrdeltaGpof * (4 - NH_UG1P)
  pKa1_G6P = 6.11 + IcorrpKa * (2^2 + 1^2 - 1^2)
  P_G6P = 1 + 10^(-pH_cy + pKa1_G6P)
  UG6P = 1 / P_G6P
  HG6P = UG6P * 10^(-pH_cy + pKa1_G6P)
  Navg_G6P = HG6P
  dNavgG6PdH = 10^pKa1_G6P * (P_G6P - 10^(-pH_cy + pKa1_G6P)) / (c0 * P_G6P^2)
  dNavgG6Pdmg = 0
  NH_UG6P = 11
  deltaGof_UG6P = -1763.94
  deltaGpof_UG6P = deltaGof_UG6P + NH_UG6P * ln(10) * R * T * pH_cy - IcorrdeltaGpof * (4 - NH_UG6P)
  pKa1_F6P = 5.89 + IcorrpKa * (2^2 + 1^2 - 1^2)
  P_F6P = 1 + 10^(-pH_cy + pKa1_F6P)
  UF6P = 1 / P_F6P
  HF6P = UF6P * 10^(-pH_cy + pKa1_F6P)
  Navg_F6P = HF6P
  dNavgF6PdH = 10^pKa1_F6P * (P_F6P - 10^(-pH_cy + pKa1_F6P)) / (c0 * P_F6P^2)
  NH_UF6P = 11
  deltaGof_UF6P = -1760.8
  deltaGpof_UF6P = deltaGof_UF6P + NH_UF6P * ln(10) * R * T * pH_cy - IcorrdeltaGpof * (4 - NH_UF6P)
  pKa1_FDP = 6.4
  pKamg_FDP = 2.7
  P_FDP = 1 + 10^(-pH_cy + pKa1_FDP) + mg / c0 * 10^pKamg_FDP
  UFDP = 1 / P_FDP
  HFDP = UFDP * 10^(-pH_cy + pKa1_FDP)
  mgFDP = UFDP * mg / c0 * 10^pKamg_FDP
  Navg_FDP = HFDP
  dNavgFDPdH = 10^pKa1_FDP * P_FDP * (1 - HFDP) / (c0 * P_FDP^2)
  NH_UFDP = 10
  deltaGof_UFDP = -2601.4
  deltaGpof_UFDP = deltaGof_UFDP + NH_UFDP * ln(10) * R * T * pH_cy - IcorrdeltaGpof * (16 - NH_UFDP)
  pKa1_GAP = 6.45
  P_GAP = 1 + 10^(-pH_cy + pKa1_GAP)
  UGAP = 1 / P_GAP
  HGAP = UGAP * 10^(-pH_cy + pKa1_GAP)
  Navg_GAP = HGAP
  dNavgGAPdH = 10^pKa1_GAP * (P_GAP - 10^(-pH_cy + pKa1_GAP)) / (c0 * P_GAP^2)
  dNavgGAPdmg = 0
  NH_UGAP = 5
  deltaGof_UGAP = -1288.6
  deltaGpof_UGAP = deltaGof_UGAP + NH_UGAP * ln(10) * R * T * pH_cy - IcorrdeltaGpof * (4 - NH_UGAP)
  pKamg_G3P = 1.63
  pKa1_G3P = 6.22 + IcorrpKa * (2^2 + 1^2 - 1^2)
  P_G3P = 1 + 10^(-pH_cy + pKa1_G3P) + mg / c0 * 10^pKamg_G3P
  UG3P = 1 / P_G3P
  HG3P = UG3P * 10^(-pH_cy + pKa1_G3P)
  mgG3P = UG3P * mg / c0 * 10^pKamg_G3P
  Navg_G3P = HG3P
  dNavgG3PdH = 10^pKa1_G3P * (P_G3P - 10^(-pH_cy + pKa1_G3P)) / (c0 * P_G3P^2)
  NH_UG3P = 7
  deltaGof_UG3P = -1339.25
  deltaGpof_UG3P = deltaGof_UG3P + NH_UG3P * ln(10) * R * T * pH_cy - IcorrdeltaGpof * (4 - NH_UG3P)
  pKa1_DHAP = 5.9
  pKamg_DHAP = 1.57
  P_DHAP = 1 + 10^(-pH_cy + pKa1_DHAP) + mg / c0 * 10^pKamg_DHAP
  UDHAP = 1 / P_DHAP
  HDHAP = UDHAP * 10^(-pH_cy + pKa1_DHAP)
  mgDHAP = UDHAP * mg / c0 * 10^pKamg_DHAP
  Navg_DHAP = HDHAP
  dNavgDHAPdH = 10^pKa1_DHAP * (P_DHAP - 10^(-pH_cy + pKa1_DHAP)) / (c0 * P_DHAP^2)
  NH_UDHAP = 5
  deltaGof_UDHAP = -1296.26
  deltaGpof_UDHAP = deltaGof_UDHAP + NH_UDHAP * ln(10) * R * T * pH_cy - IcorrdeltaGpof * (4 - NH_UDHAP)
  pKa1_13DPG = 7.5
  P_13DPG = 1 + 10^(-pH_cy + pKa1_13DPG)
  U13DPG = 1 / P_13DPG
  H13DPG = U13DPG * 10^(-pH_cy + pKa1_13DPG)
  Navg_13DPG = H13DPG
  dNavg13DPGdH = 10^pKa1_13DPG * (P_13DPG - 10^(-pH_cy + pKa1_13DPG)) / (c0 * P_13DPG^2)
  NH_U13DPG = 4
  deltaGof_U13DPG = -2356.14
  deltaGpof_U13DPG = deltaGof_U13DPG + NH_U13DPG * ln(10) * R * T * pH_cy - IcorrdeltaGpof * (16 - NH_U13DPG)
  pKa1_3PG = 6.21
  P_3PG = 1 + 10^(-pH_cy + 6.21)
  U3PG = 1 / P_3PG
  H3PG = U3PG * 10^(-pH_cy + 6.21)
  Navg_3PG = H3PG
  dNavg3PGdH = 10^pKa1_3PG * (P_3PG - 10^(-pH_cy + pKa1_3PG)) / (c0 * P_3PG^2)
  NH_U3PG = 4
  deltaGof_U3PG = -1502.54
  deltaGpof_U3PG = deltaGof_U3PG + NH_U3PG * ln(10) * R * T * pH_cy - IcorrdeltaGpof * (9 - NH_U3PG)
  pKa1_2PG = 7
  pKamg_2PG = 2.45
  pKak_2PG = 1.18
  P_2PG = 1 + 10^(-pH_cy + pKa1_2PG) + mg / c0 * 10^pKamg_2PG + k / c0 * 10^pKak_2PG
  U2PG = 1 / P_2PG
  H2PG = U2PG * 10^(-pH_cy + pKa1_2PG)
  mg2PG = U2PG * mg / c0 * 10^pKamg_2PG
  k2PG = U2PG * k / c0 * 10^pKak_2PG
  Navg_2PG = H2PG
  dNavg2PGdH = 10^pKa1_2PG * (P_2PG - 10^(-pH_cy + pKa1_2PG)) / (c0 * P_2PG^2)
  NH_U2PG = 4
  deltaGof_U2PG = -1496.38
  deltaGpof_U2PG = deltaGof_U2PG + NH_U2PG * ln(10) * R * T * pH_cy - IcorrdeltaGpof * (9 - NH_U2PG)
  pKa1_PEP = 6.35
  pKamg_PEP = 2.26
  pKak_PEP = 1.08
  P_PEP = 1 + 10^(pKa1_PEP - pH_cy) + mg / c0 * 10^pKamg_PEP + k / c0 * 10^pKak_PEP
  UPEP = 1 / P_PEP
  HPEP = UPEP * 10^(pKa1_PEP - pH_cy)
  kPEP = UPEP * k / c0 * 10^pKak_PEP
  mgPEP = UPEP * mg / c0 * 10^pKamg_PEP
  Navg_PEP = HPEP
  dNavgPEPdH = 10^pKa1_PEP * (P_PEP - 10^(-pH_cy + pKa1_PEP)) / (c0 * P_PEP^2)
  NH_UPEP = 2
  deltaGof_UPEP = -1263.65
  deltaGpof_UPEP = deltaGof_UPEP + NH_UPEP * ln(10) * R * T * pH_cy - IcorrdeltaGpof * (9 - NH_UPEP)
  pKa1_PYR = 2.49
  P_PYR = 1 + 10^(-pH_cy + pKa1_PYR)
  UPYR = 1 / P_PYR
  HPYR = UPYR * 10^(-pH_cy + pKa1_PYR)
  Navg_PYR = HPYR
  dNavgPYRdH = 10^pKa1_PYR * (P_PYR - 10^(-pH_cy + pKa1_PYR)) / (c0 * P_PYR^2)
  dNavgPYRdmg = 0
  NH_UPYR = 3
  deltaGof_UPYR = -472.27
  deltaGpof_UPYR = deltaGof_UPYR + NH_UPYR * ln(10) * R * T * pH_cy - IcorrdeltaGpof * (1 - NH_UPYR)
  pKamg_LAC = 0.98
  pKa1_LAC = 3.67 + IcorrpKa * (1^2 + 1^2 - 0^2)
  P_LAC = 1 + 10^(-pH_cy + pKa1_LAC) + mg / c0 * 10^pKamg_LAC
  ULAC = 1 / P_LAC
  HLAC = ULAC * 10^(-pH_cy + pKa1_LAC)
  mgLAC = mg / c0 * 10^pKamg_LAC * ULAC
  Navg_LAC = HLAC
  dNavgLACdH = 10^pKa1_LAC * (P_LAC - 10^(-pH_cy + pKa1_LAC)) / (c0 * P_LAC^2)
  dmgLACdmg = (P_LAC * 10^pKamg_LAC / c0 - mg / c0 * 10^(2 * pKamg_LAC) / c0) / P_LAC^2
  dmgLACdpH = mg / c0 * 10^(-pH_cy + pKa1_LAC + pKamg_LAC) * ln(10) / P_LAC^2
  NH_ULAC = 5
  deltaGof_ULAC = -516.72
  deltaGpof_ULAC = deltaGof_ULAC + NH_ULAC * ln(10) * R * T * pH_cy - IcorrdeltaGpof * (1 - NH_ULAC)
  dNH_GLY = -10
  deltaGpo_GLY = 655.7 + dNH_GLY * ln(10) * R * T * pH_cy
  NH_NAD = 26
  deltaGof_NAD = 0
  deltaGpof_NAD = deltaGof_NAD + NH_NAD * ln(10) * R * T * pH_cy - IcorrdeltaGpof * (1 - NH_NAD)
  NH_NADH = 27
  deltaGof_NADH = 22.65
  deltaGpof_NADH = deltaGof_NADH + NH_NADH * ln(10) * R * T * pH_cy - IcorrdeltaGpof * (4 - NH_NADH)
  NH_H2O = 2
  deltaGof_H2O = -237.19
  deltaGpof_H2O = deltaGof_H2O + NH_H2O * ln(10) * R * T * pH_cy - IcorrdeltaGpof * (0 - NH_H2O)
  NH_H = 1
  deltaGof_H = 0
  deltaGpof_H = deltaGof_H + NH_H * ln(10) * R * T * pH_cy
  deltaH_CK = Navg_ATP + Navg_CR - Navg_PCR - Navg_ADP + NH_ATP4 + NH_HCR - NH_HPCR - NH_ADP3
  slopeint_1 = 1000 * 2.04742
  slopeint_2 = 1000 * 0.0138384
  Kref_CKT = exp(slopeint_1 / T + slopeint_2)
  I25 = 0.25
  alphadebye1 = 1.10708 - 0.00154508 * T + 5.95584e-06 * T^2
  IcorrneglnKrefCK = alphadebye1 * (sqrt(I25) / (1 + 1.6 * sqrt(I25)) - sqrt(I) / (1 + 1.6 * sqrt(I)))
  neglnKrefCK_Iexp = -ln(Kref_CKT) + IcorrneglnKrefCK * (4^2 + 0^2 - 2^2 - 3^2 - 1^2)
  Kref_CK = exp(-neglnKrefCK_Iexp)
  deltaGpo_CK = (-R) * T * ln(Kref_CK)
  Kapp_CK = exp((-deltaGpo_CK) / (R * T)) * 10^(-pH_cy) * P_ATP * P_CR / (P_PCR * P_ADP)
  deltaH_ADK = 2 * Navg_ADP - Navg_ATP - Navg_AMP + 2 * NH_ADP3 - NH_ATP4 - NH_AMP2
  deltaGpo_ADK = 2 * deltaGpof_ADP3 - deltaGpof_ATP4 - deltaGpof_AMP2
  Kapp_ADK = exp((-deltaGpo_ADK) / (R * T)) * P_ADP^2 / (P_ATP * P_AMP)
  deltaH_GP = Navg_G1P - Navg_Pi + 1 - NH_HPi2
  deltaGpo_GP = deltaGpo_GLY + deltaGpof_UG1P - deltaGpof_HPi2
  Kapp_GP = exp((-deltaGpo_GP) / (R * T)) * P_G1P / P_Pi
  deltaH_PGLM = Navg_G6P - Navg_G1P + NH_UG6P - NH_UG1P
  deltaGpo_PGLM = deltaGpof_UG6P - deltaGpof_UG1P
  Kapp_PGLM = exp((-deltaGpo_PGLM) / (R * T)) * P_G6P / P_G1P
  deltaH_PGI = Navg_F6P - Navg_G6P + NH_UF6P - NH_UG6P
  deltaGpo_PGI = deltaGpof_UF6P - deltaGpof_UG6P
  Kapp_PGI = exp((-deltaGpo_PGI) / (R * T)) * P_F6P / P_G6P
  deltaH_PFK = Navg_ADP + Navg_FDP - Navg_F6P - Navg_ATP + NH_ADP3 + NH_UFDP - NH_UF6P - NH_ATP4
  deltaGpo_PFK = deltaGpof_UFDP + deltaGpof_ADP3 + deltaGpof_H - deltaGpof_UF6P - deltaGpof_ATP4
  Kapp_PFK = exp((-deltaGpo_PFK) / (R * T)) * P_FDP * P_ADP / (P_F6P * P_ATP * 10^(-pH_cy))
  deltaH_ALD = Navg_DHAP + Navg_GAP - Navg_FDP + NH_UDHAP + NH_UGAP - NH_UFDP
  deltaGpo_ALD = deltaGpof_UDHAP + deltaGpof_UGAP - deltaGpof_UFDP
  Kapp_ALD = exp((-deltaGpo_ALD) / (R * T)) * P_GAP * P_FDP / P_DHAP
  deltaH_TPI = Navg_DHAP - Navg_GAP + NH_UDHAP - NH_UGAP
  deltaGpo_TPI = deltaGpof_UDHAP - deltaGpof_UGAP
  Kapp_TPI = exp((-deltaGpo_TPI) / (R * T)) * P_DHAP / P_GAP
  deltaH_GAPDH = Navg_13DPG - Navg_GAP - Navg_Pi + NH_U13DPG + NH_NADH - NH_UGAP - NH_HPi2 - NH_NAD
  deltaGpo_GAPDH = deltaGpof_U13DPG + deltaGpof_NADH + deltaGpof_H - deltaGpof_HPi2 - deltaGpof_UGAP - deltaGpof_NAD
  Kapp_GAPDH = exp((-deltaGpo_GAPDH) / (R * T)) * P_13DPG / (P_Pi * P_GAP * 10^(-pH_cy))
  deltaH_G3PDH = Navg_DHAP - Navg_G3P + NH_UDHAP + NH_NADH - NH_NAD - NH_UG3P
  deltaGpo_G3PDH = deltaGpof_H + deltaGpof_NADH + deltaGpof_UDHAP - deltaGpof_NAD - deltaGpof_UG3P
  Kapp_G3PDH = exp((-deltaGpo_G3PDH) / (R * T)) * P_DHAP / (P_G3P * 10^(-pH_cy))
  deltaH_PGK = Navg_3PG + Navg_ATP - Navg_13DPG - Navg_ADP + NH_U3PG + NH_ATP4 - NH_U13DPG - NH_ADP3
  deltaGpo_PGK = deltaGpof_ATP4 + deltaGpof_U3PG - deltaGpof_U13DPG - deltaGpof_ADP3
  Kapp_PGK = exp((-deltaGpo_PGK) / (R * T)) * P_ATP * P_3PG / (P_13DPG * P_ADP)
  deltaH_PGM = Navg_2PG - Navg_3PG + NH_U2PG - NH_U3PG
  deltaGpo_PGM = deltaGpof_U2PG - deltaGpof_U3PG
  Kapp_PGM = exp((-deltaGpo_PGM) / (R * T)) * P_2PG / P_3PG
  deltaH_ENOL = Navg_PEP - Navg_2PG + NH_H2O + NH_UPEP - NH_U2PG
  deltaGpo_ENOL = deltaGpof_H2O + deltaGpof_UPEP - deltaGpof_U2PG
  Kapp_ENOL = exp((-deltaGpo_ENOL) / (R * T)) * P_PEP / P_2PG
  deltaH_PK = Navg_PYR + Navg_ATP - Navg_PEP - Navg_ADP + NH_UPYR + NH_ATP4 - NH_UPEP - NH_ADP3
  deltaGpo_PK = deltaGpof_UPYR + deltaGpof_ATP4 - deltaGpof_H - deltaGpof_UPEP - deltaGpof_ADP3
  Kapp_PK = exp((-deltaGpo_PK) / (R * T)) * P_PYR * P_ATP * 10^(-pH_cy) / (P_PEP * P_ADP)
  deltaH_LDH = Navg_LAC - Navg_PYR + NH_ULAC + NH_NAD - NH_UPYR - NH_NADH
  deltaGpo_LDH = deltaGpof_ULAC + deltaGpof_NAD - deltaGpof_UPYR - deltaGpof_NADH - deltaGpof_H
  Kapp_LDH = exp((-deltaGpo_LDH) / (R * T)) * P_LAC * 10^(-pH_cy) / P_PYR
  deltaH_ATPase = Navg_ADP + Navg_Pi - Navg_ATP + NH_ADP3 + NH_HPi2 - NH_ATP4 - NH_H2O
  deltaGpo_ATPase = deltaGpof_ADP3 + deltaGpof_HPi2 + deltaGpof_H - deltaGpof_H2O - deltaGpof_ATP4
  Kapp_ATPase = exp((-deltaGpo_ATPase) / (R * T)) * P_ADP * P_Pi / (P_ATP * 10^(-pH_cy))
Component glycogen_phosphorylase_A
  Dglya = 1 + Gly / KgpA_glyf + Pi / KgpA_pi + Gly * Pi / (KgpA_glyf * KgpA_ipi) + Gly / KgpA_glyb + G1P / KgpA_g1p + Gly * G1P / (KgpA_ig1p * KgpA_glyb)
  pa = 1.404 / (1 + 10^(5.94 - pH_cy) + 10^(pH_cy - 7.29))
  VbglyA = pa * Vfgly * KgpA_glyb * KgpA_ig1p / (KgpA_igly * KgpA_pi * Kapp_GP)
  glyAF = pa * Vfgly * Pi / (KgpA_igly * KgpA_pi) / Dglya
  glyAR = VbglyA * Gly / (KgpA_glyb * KgpA_ig1p) / Dglya
  flux_GPa = fracA * (Gly * glyAF - G1P * glyAR)
Component glycogen_phosphorylase_B
  fracB = 1 - fracA
  M = (AMP / Kgp_amp)^nH / (1 + (AMP / Kgp_amp)^nH)
  Dglyb = 1 + Gly / KgpB_iglyf + Pi / KgpB_ipi + Gly / KgpB_iglyb + G1P / KgpB_ig1p + Gly * Pi / (KgpB_iglyf * KgpB_pi) + Gly * G1P / (KgpB_g1p * KgpB_iglyb)
  pb = 1.75 / (1 + 10^(6.12 - pH_cy) + 10^(pH_cy - 7.03))
  VbglyB = pb * Vfgly * KgpB_g1p * KgpB_iglyb / (KgpB_iglyf * KgpB_pi * Kapp_GP)
  glyBF = pb * M * Vfgly * Pi / (KgpB_iglyf * KgpB_pi) / Dglyb
  glyBR = M * VbglyB * Gly / (KgpB_g1p * KgpB_iglyb) / Dglyb
  flux_GPb = fracB * (Gly * glyBF - G1P * glyBR)
Component PGLM
  Vfpglm = Vffpglm * 1.329 / (1 + 10^(-pH_cy + 6.64) + 10^(pH_cy - 8.36))
  Vbpglm = Vfpglm * Kpglm_g6p / (Kpglm_g1p * Kapp_PGLM)
  v_PGLM = (Vfpglm * G1P / Kpglm_g1p - Vbpglm * G6P / Kpglm_g6p) / (1 + G1P / Kpglm_g1p + G6P / Kpglm_g6p)
Component PGI
  Vbpgi = Vbbpgi / (1 + 10^(-pH_cy + 6.94) + 10^(pH_cy - 9.35))
  Vfpgi = Vbpgi * Kpgi_g6p / Kpgi_f6p * Kapp_PGI
  v_PGI = (Vfpgi * G6P / Kpgi_g6p - Vbpgi * F6P / Kpgi_f6p) / (1 + F6P / Kpgi_f6p + G6P / Kpgi_g6p)
Component PFK
  Vfpfk = Vffpfk / (1 + (pH_cy / 6.8)^(-30))
  Vbpfk = Vfpfk * Kpfk_fbp * Kpfk_adp / (Kpfk_f6p * Kpfk_atp * Kapp_PFK)
  L = Lo * ((1 + ATP / Kpfki) / (1 + d * ATP / Kpfki) * (1 + e * AMP / Kmpfk) / (1 + AMP / Kmpfk))^4
  alpha = Kpfk_f6p * Kpfk_atp / (Kpfk_f6pT * Kpfk_atpT)
  Delta = (1 + F6P / Kpfk_f6p) * (1 + ATP / Kpfk_atp) + FBP / Kpfk_fbp + ADP / Kpfk_adp * (1 + FBP / Kpfk_fbp)
  Deltap = (1 + F6P / Kpfk_f6pT) * (1 + ATP / Kpfk_atpT) + FBP / Kpfk_fbpT + ADP / Kpfk_adpT * (1 + FBP / Kpfk_fbpT)
  v_PFK = (Vfpfk * F6P * ATP / (Kpfk_f6p * Kpfk_atp) / Delta - Vbpfk * ADP * FBP / (Kpfk_adp * Kpfk_fbp) / Delta) * (1 + alpha * L * (Deltap / Delta)^3) / (1 + L * (Deltap / Delta)^4)
Component ALD
  Vfald = Vffald * 1.013 / (1 + 10^(-pH_cy + 5.32) + 10^(pH_cy - 9.15))
  Vbald = Vfald * Kald_gap * Kald_dhap / (Kald_fbp * Kapp_ALD * 1)
  v_ALD = (Vfald * FBP / Kald_fbp - Vbald * GAP * DHAP / (Kald_gap * Kald_dhap)) / (1 + FBP / Kald_fbp + GAP / Kald_gap + DHAP / Kald_dhap)
Component TPI
  Vftpi = Vfftpi
  Vbtpi = Vftpi * Ktpi_dhap / (Ktpi_gap * Kapp_TPI)
  v_TPI = (Vftpi * GAP / Ktpi_gap - Vbtpi * DHAP / Ktpi_dhap) / (1 + GAP / Ktpi_gap + DHAP / Ktpi_dhap)
Component G3PDH
  Dg3pdh = (1 + G3P / Kg3pdh_g3p + NADH / Kg3pdh_nadh) * (1 + DHAP / Kg3pdh_dhap + NAD / Kg3pdh_nadh)
  Vbg3pdh = Vbbg3pdh
  Vfg3pdh = Vbg3pdh * Kg3pdh_g3p * Kg3pdh_nad * Kapp_G3PDH / (Kg3pdh_dhap * Kg3pdh_nadh)
  v_G3PDH = (Vfg3pdh * G3P * NAD / (Kg3pdh_g3p * Kg3pdh_nad) - Vbg3pdh * DHAP * NADH / (Kg3pdh_dhap * Kg3pdh_nadh)) / Dg3pdh
Component GAPDH
  Dgap = 1 + Pi / Kgapdh_pi + GAP / Kgapdh_gap + NAD / Kgapdh_nad + GAP * NAD / (Kgapdh_gap * Kgapdh_nad) + GAP * NAD * Pi / (Kgapdh_gap * Kgapdh_nad * Kgapdh_pi) + BPG / Kgapdh_bpg + NADH / Kgapdh_nadh + BPG * NADH / (Kgapdh_nadh * Kgapdh_bpg)
  Vfgad = Vffgad * 0.0007 * exp(pH_cy * 0.8979)
  Vbgad = Vfgad * Kgapdh_bpg * Kgapdh_nadh * 1 / (Kgapdh_gap * Kgapdh_pi * Kgapdh_nad * Kapp_GAPDH)
  v_GAPDH = (Vfgad * GAP * NAD * Pi / (Kgapdh_nad * Kgapdh_gap * Kgapdh_pi) - Vbgad * BPG * NADH / (Kgapdh_bpg * Kgapdh_nadh)) / Dgap
Component PGK
  Vbpgk = Vbbpgk
  Vfpgk = Vbpgk * Kpgk_bpg * Kpgk_adp / (Kpgk_3pg * Kpgk_atp) * Kapp_PGK
  D_PGK = 1 + ADP / Kpgk_adp + BPG / Kpgk_bpg + BPG * ADP / (Kpgk_bpg * Kpgk_adp) + P3G / Kpgk_3pg + ATP / Kpgk_atp + P3G * ATP / (Kpgk_3pg * Kpgk_atp)
  v_PGK = (Vfpgk * BPG * ADP / (Kpgk_adp * Kpgk_bpg) - Vbpgk * ATP * P3G / (Kpgk_atp * Kpgk_3pg)) / D_PGK
Component PGM
  Vfpgm = Vffpgm * 0.989 / (1 + 10^(-pH_cy + 5.62) + 10^(pH_cy - 8.74))
  Vbpgm = Vfpgm * Kpgm_2pg / (Kpgm_3pg * Kapp_PGM)
  v_PGM = (Vfpgm * P3G / Kpgm_3pg - Vbpgm * P2G / Kpgm_2pg) / (1 + P3G / Kpgm_3pg + P2G / Kpgm_2pg)
Component ENOL
  Vfen = Vffen
  Vben = Vfen * Ken_pep / (Ken_2pg * Kapp_ENOL)
  v_ENOL = (Vfen * P2G / Ken_2pg - Vben * PEP / Ken_pep) / (1 + PEP / Ken_pep + P2G / Ken_2pg)
Component PK
  Vfpk = Vffpk * 1.05 / (1 + 10^(-pH_cy + 5.58) + 10^(pH_cy - 8.79))
  Vbpk = Vfpk * Kpk_pyr * Kpk_atp / (Kpk_pep * Kpk_adp * Kapp_PK)
  v_PK = (Vfpk * PEP * ADP / (Kpk_pep * Kpk_adp) - Vbpk * PYR * ATP / (Kpk_pyr * Kpk_atp)) / (1 + PEP / Kpk_pep + ADP / Kpk_adp + PEP * ADP / (Kpk_pep * Kpk_adp) + ATP / Kpk_atp + PYR / Kpk_pyr + PYR * ATP / (Kpk_pyr * Kpk_atp))
Component LDH
  Vfldh = Vffldh * ((-0.1134) * pH_cy + 1.6069)
  Vbldh = Vfldh * Kldh_lac * Kldh_nad / (Kldh_pyr * Kldh_nadh * Kapp_LDH)
  v_LDH = (Vfldh * PYR * NADH / (Kldh_pyr * Kldh_nadh) - Vbldh * LAC * NAD / (Kldh_lac * Kldh_nad)) / (1 + PYR / Kldh_pyr + NADH / Kldh_nadh + PYR * NADH / (Kldh_pyr * Kldh_nadh) + LAC / Kldh_lac + NAD / Kldh_nad + LAC * NAD / (Kldh_lac * Kldh_nad))
Component creatine_kinase
  VrevCK = VforCK / Kapp_CK * Kck_iatp * Kck_cr / (Kck_iadp * Kck_pcr)
  CK = (VrevCK * ATP * Cr / (Kck_iatp * Kck_cr) - VforCK * ADP * PCr / (Kck_iadp * Kck_pcr)) / (1 + ADP / Kck_iadp + PCr / Kck_ipcr + PCr * ADP / (Kck_iadp * Kck_pcr) + ATP / Kck_iatp + Cr * ATP / (Kck_cr * Kck_iatp))
Component adenylate_kinase
  Vbadk = Vfadk * Kadk_adp^2 / (Kadk_amp * Kadk_atp * Kapp_ADK)
  ADK = (Vfadk * ATP * AMP / (Kadk_atp * Kadk_amp) - Vbadk * (ADP / Kadk_adp)^2) / (1 + ATP / Kadk_atp + AMP / Kadk_amp + ATP * AMP / (Kadk_atp * Kadk_amp) + 2 * ADP / Kadk_adp + ADP^2 / Kadk_adp^2)
Component ATPase
  ATPase = kut * ATP
Component OXPHOS
  oxphos = VmaxOxPhos * (ADP / Kmadp)^nnHH / (1 + (ADP / Kmadp)^nnHH)
Component lactate_transport
  Kh = 10^(-pKmct1)
  v_MCT = Vmax_MCT * (LAC * 10^(-pH_cy) / (Kh * Klac1) - LAC_ec * 10^(-pH_ec) / (Kh * Klac1)) / (LAC * 10^(-pH_cy) / (Kh * Klac1) + 2 + 10^(-pH_cy) / Kh + LAC / Klac1 + LAC_ec / Klac1 + 10^(-pH_ec) / Kh + LAC_ec * 10^(-pH_ec) / (Klac1 * Kh))
Component CO2_generation_transport
  RQ = 1
  PO2ratio = 4.2
  fluxO2 = oxphos / PO2ratio
  fluxCO2 = RQ * fluxO2
Component Passive_permeation_flux
  v_psCO2 = PSVCO2 * (CO2_cy - CO2_ec)
  v_hydrCO2cy = X_CA * (kf_hydrCO2 * CO2_cy - kb_hydrCO2 * 10^(-pH_cy) * HCO3_cy)
  v_hydrCO2ec = 1 * (kf_hydrCO2 * CO2_ec - kb_hydrCO2 * 10^(-pH_ec) * HCO3_ec)
Component buffer_capacity
  bufcapmetab = ln(10) * 10^(-pH_cy) * c0 * (1 + dNavgPidH * Pi + dNavgATPdH * ATP + dNavgADPdH * ADP + dNavgAMPdH * AMP + dNavgPCRdH * PCr + dNavgCRdH * Cr + dNavgG1PdH * G1P + dNavgG6PdH * G6P + dNavgF6PdH * F6P + dNavgFDPdH * FBP + dNavgGAPdH * GAP + dNavgDHAPdH * DHAP + dNavgG3PdH * G3P + dNavg13DPGdH * BPG + dNavg3PGdH * P3G + dNavg2PGdH * P2G + dNavgPEPdH * PEP + dNavgPYRdH * PYR + dNavgLACdH * LAC)
Component proton_flux
  CKprtflux = deltaH_CK * (-CK)
  glycprtflux = deltaH_PGLM * v_PGLM + deltaH_GP * (flux_GPa + flux_GPb) + deltaH_PGI * v_PGI + deltaH_PFK * v_PFK + deltaH_ALD * v_ALD + deltaH_TPI * v_TPI + deltaH_GAPDH * v_GAPDH + deltaH_PGK * v_PGK + deltaH_PGM * v_PGM + deltaH_ENOL * v_ENOL + deltaH_PK * v_PK + deltaH_LDH * v_LDH + deltaH_G3PDH * v_G3PDH
  protons_consumed = CKprtflux + glycprtflux + deltaH_ATPase * ATPase + (-deltaH_ATPase) * oxphos + deltaH_ADK * ADK - v_hydrCO2cy + v_MCT
  pHODEterm1 = protons_consumed / (bufcapfixed + bufcapmetab)
Component differential_equations
  values: PCr = 0.0145 molar, Cr = 0.0075 molar, NAD = 0.000406654 molar, NADH = 4.06654e-08 molar, ATP = 0.0055 molar, ADP = 1e-05 molar, AMP = 1e-08 molar, Pi = 0.0054 molar, Gly = 0.02 molar, G1P = 1e-09 molar, G6P = 1e-09 molar, F6P = 1e-09 molar, FBP = 1e-09 molar, DHAP = 1e-09 molar, G3P = 1e-09 molar, GAP = 1e-09 molar, BPG = 1e-09 molar, P3G = 1e-09 molar, P2G = 1e-09 molar, PEP = 1e-09 molar, PYR = 1e-09 molar, LAC = 1e-09 molar, mg = 0.001 molar, pH_calc = 7.14, LAC_ec = 0 molar, HCO3_cy = 0.015 molar, CO2_cy = 0.00156442 molar, HCO3_ec = 0.03 molar, CO2_ec = 0.00156442 molar, MOPS = 0 molar, MOPSH = 0 molar, pH_ec = 7.43977
  d(PCr)/dtime = dPCrdt
  d(Cr)/dtime = dCrdt
  d(NAD)/dtime = dNADdt
  d(NADH)/dtime = dNADHdt
  d(ATP)/dtime = dATPdt
  d(ADP)/dtime = dADPdt
  d(AMP)/dtime = dAMPdt
  d(Pi)/dtime = dPidt
  d(Gly)/dtime = dglydt
  d(G1P)/dtime = dG1Pdt
  d(G6P)/dtime = dG6Pdt
  d(F6P)/dtime = dF6Pdt
  d(FBP)/dtime = dFBPdt
  d(DHAP)/dtime = dDHAPdt
  d(G3P)/dtime = dG3Pdt
  d(GAP)/dtime = dGAPdt
  d(BPG)/dtime = dBPGdt
  d(P3G)/dtime = dP3Gdt
  d(P2G)/dtime = dP2Gdt
  d(PEP)/dtime = dPEPdt
  d(PYR)/dtime = dPYRdt
  d(LAC)/dtime = dLACdt
  d(mg)/dtime = dmgdt
  d(pH_calc)/dtime = dpH_calcdt
  d(LAC_ec)/dtime = dLACecdt
  d(HCO3_cy)/dtime = dHCO3cydt
  d(CO2_cy)/dtime = dCO2cydt
  d(HCO3_ec)/dtime = dHCO3ecdt
  d(CO2_ec)/dtime = dCO2ecdt
  d(MOPS)/dtime = dMOPSdt
  d(MOPSH)/dtime = dMOPSHdt
  d(pH_ec)/dtime = dpHecdt
  dPCrdt = clamp * CK
  dCrdt = clamp * (-CK)
  dNADdt = clamp * (-v_GAPDH - v_G3PDH + v_LDH)
  dNADHdt = clamp * (v_GAPDH + v_G3PDH - v_LDH)
  dATPdt = clamp * (-CK - ADK - v_PFK + v_PGK + v_PK - ATPase + oxphos)
  dADPdt = clamp * (CK + 2 * ADK + v_PFK - v_PGK - v_PK + ATPase - oxphos)
  dAMPdt = clamp * (-ADK)
  dPidt = clamp * (-(flux_GPa + flux_GPb) - v_GAPDH + ATPase - oxphos)
  dglydt = clamp * (-(flux_GPa + flux_GPb))
  dG1Pdt = clamp * (flux_GPa + flux_GPb - v_PGLM)
  dG6Pdt = clamp * (v_PGLM - v_PGI)
  dF6Pdt = clamp * (v_PGI - v_PFK)
  dFBPdt = clamp * (v_PFK - v_ALD)
  dDHAPdt = clamp * (v_ALD + v_TPI + v_G3PDH)
  dG3Pdt = clamp * (-v_G3PDH)
  dGAPdt = clamp * (v_ALD - v_TPI - v_GAPDH)
  dBPGdt = clamp * (v_GAPDH - v_PGK)
  dP3Gdt = clamp * (v_PGK - v_PGM)
  dP2Gdt = clamp * (v_PGM - v_ENOL)
  dPEPdt = clamp * (v_ENOL - v_PK)
  dPYRdt = clamp * (v_PK - v_LDH)
  dLACdt = clamp * (v_LDH - v_MCT)
  dmgdt = clamp * 0
  dpH_calcdt = clamp * pHODEterm1
  dLACecdt = clamp * (V_cell * v_MCT / V_ec - Flow * LAC_ec / V_ec)
  dHCO3cydt = clamp * v_hydrCO2cy
  dCO2cydt = clamp * (fluxCO2 - v_hydrCO2cy - v_psCO2)
  dHCO3ecdt = clamp * (Flow * (HCO3_in - HCO3_ec) / V_ec + v_hydrCO2ec)
  dCO2ecdt = clamp * (Flow * (CO2_in - CO2_ec) / V_ec + v_psCO2 * V_cell / V_ec - v_hydrCO2ec)
  MOPS_in = MOPSt / 2
  MOPSH_in = MOPSt / 2
  v_MOPSbuff = 10000000 * (10^(-7.184) * MOPS - MOPSH * 10^(-pH_ec))
  dMOPSdt = clamp * (Flow * (MOPS_in - MOPS) / V_ec - v_MOPSbuff)
  dMOPSHdt = clamp * (Flow * (MOPSH_in - MOPSH) / V_ec + v_MOPSbuff)
  dpHecdt = clamp * (Flow * (10^(-pH_in) - 10^(-pH_ec)) / V_ec + v_hydrCO2ec / 1 + v_MOPSbuff / 1 + V_cell * v_MCT / (V_ec * 1)) / ((-ln(10)) * 10^(-pH_ec))